Ketorolac
Homo sapiens, Comparative Toxicogenomics Database, MeSH D020910

Ketorolac affects the expression of mRNA:
- HLA-A, HLA-E, HLA-G (PMID 25811541)

Ketorolac results in decreased expression of protein:
- EPAS1, HIF1A (PMID 12912967)

Ketorolac results in decreased activity of protein:
- PTGS1 (PMID 17175104)

Ketorolac results in decreased expression of mRNA:
- PTGS1 (PMID 17175104)

Ketorolac results in increased expression of mRNA:
- PTGS2 (PMID 17175104)

Interactions in context:
- Ketorolac inhibits the reaction [IL4 results in increased expression of CYSLTR1 mRNA] (PMID 19767084)
- Ketorolac inhibits the reaction [IL4 results in increased expression of FCER1A mRNA] (PMID 19767084)
- Ketorolac inhibits the reaction [IL4 results in increased activity of STAT6 protein] (PMID 19767084)
- Ketorolac inhibits the reaction [IL4 results in increased phosphorylation of STAT6 protein] (PMID 19767084)
- Ketorolac inhibits the reaction [UGT2B7 protein results in increased chemical synthesis of aldosterone 18-glucuronide] (PMID 19740398)
- Ketorolac inhibits the reaction [UGT2B7 protein results in increased glucuronidation of Aldosterone] (PMID 19740398)

Effects on cell and tissue processes:
- Ketorolac results in decreased cellular response to cisplatin, in A549 Cells (PMID 33785417)
- Ketorolac results in decreased regulation of heart rate, in Heart (PMID 12406536)
